Data on one enzyme class from the literature (BRENDA) (part 7 of 18)
Reaction: selective cleavage of Arg-/-Thr and then Arg-/-Ile bonds in prothrombin to form thrombin

Inhibitors (-) (continued):
- 4-[[(3-carbamimidoylphenyl)amino]methyl]-3-[[4-(4-methyl-1,4-diazepan-1-yl)benzoyl]amino]benzoic acid; Homo sapiens [Pinto 2010]
- 4-[[(3S)-3-[[(7-methoxynaphthalen-2-yl)sulfonyl](methyl)amino]-2-oxopyrrolidin-1-yl]methyl]thiophene-2-carboximidamide; Homo sapiens [Pinto 2010]
- 4-[[(5-chloro-1H-indol-2-yl)carbonyl]amino]-3-[[(5-methyl-4,5,6,7-tetrahydro[1,3]thiazolo[5,4-c]pyridin-2-yl)carbonyl]amino]butanoic acid; Homo sapiens [Yoshikawa 2011]
- 4-[[(E)-2-(5-chlorothiophen-2-yl)ethenyl]sulfonyl]-1-(1H-pyrrolo[3,2-c]pyridin-2-ylmethyl)piperazin-2-one; Homo sapiens [Pinto 2010]
- 4-[[2-(5-chloro-2-thienyl)ethyl]sulfonyl]-1-(1H-pyrrolo[3,2-c]pyridin-2-ylmethyl)-piperazin-2-one; Homo sapiens [Choi-Sledeski 2003]
- 4-acetamido-N-(5-carbamoyl-2-(4-(2-oxopyridin-1(2H)-yl)benzamido)phenyl)-benzamide; Homo sapiens [Yang 2015]
- 4-aminobenzamidine (90% inhibition of factor Xa and 2% inhibition of prothrombinase complex activity at 1 mM); Mus musculus [Chan 2002]
- 4-aminobenzamidine (competitive); Homo sapiens [Monnaie 2000]
- 4-bromo-N-(5-carbamoyl-2-(4-(2-oxopyridin-1(2H)-yl)benzamido)phenyl)benzamide; Homo sapiens [Yang 2015]
- 4-chloro-3-([[(4-chlorocyclopenta-1,3-dien-1-yl)carbonyl]amino]methyl)-N-[2-fluoro-4-(2-oxopyridin-1(2H)-yl)phenyl]-2,3-dihydro-1H-indole-1-carboxamide; Homo sapiens [de Candia 2009a]
- 4-chloro-N-[4-(2-[[2-fluoro-4-(2-oxopyrazin-1(2H)-yl)phenyl]amino]-2-oxoethyl)-1,3-thiazol-2-yl]benzamide; Homo sapiens [de Candia 2009a]
- 4-chloro-N-[5-(2-oxo-2-[4-[2-oxo-2-(pyrrolidin-1-yl)ethyl]piperazin-1-yl]ethyl)-3H-pyrrol-2-yl]benzamide; Homo sapiens [de Candia 2009a]
- 4-hydroxy-3-[2-oxo-3-(S)-(5-pyridin-3-yl-thiophene-2-sulfonylamino)-pyrrolidin-1-ylmethyl]-benzamidine (i.e. RPR130737, highly specific inhibitor of factor Xa realtive to other serine proteases, reversible, fast binding, competitive active-site directed inhibitor); Homo sapiens [Chu 2000]
- 4-methoxy-N-[2-[([[1-(pyridin-4-yl)piperidin-4-yl]methyl]carbamoyl)amino]phenyl]benzamide; Homo sapiens [Pinto 2010]
- 4-{[(2-carbamimidoyl-1,2,3,4-tetrahydroisoquinolin-7-yl)oxy]methyl}-1-(pyridin-4-yl)piperidine-4-carboxylic acid methanesulfonate (i.e. JTV-803, strong, synthetic inhibitor highly specific for factor Xa compared to other serine proteases); Homo sapiens [Hayashi 2001]
- 4-{[(2-carbamimidoyl-1,2,3,4-tetrahydroisoquinolin-7-yl)oxy]methyl}-1-(pyridin-4-yl)piperidine-4-carboxylic acid methanesulfonate (i.e. JTV-803, synthetic the enzyme in vitro and thrombus formation in rats in vivo); Rattus norvegicus [Hayashi 2001]
- 5-(4-[3-[(6-chloronaphthalen-2-yl)sulfonyl]propanoyl]piperazin-1-yl)-2-methylimidazo[1,2-a]pyridine; Homo sapiens [Imaeda 2008a]
- 5-(4-[3-[(6-chloronaphthalen-2-yl)sulfonyl]propanoyl]piperazin-1-yl)imidazo[1,2-a]pyridine; Homo sapiens [Imaeda 2008a]
- 5-bromo-N-([(5S)-3-[4-(3-methylidenemorpholin-4-yl)phenyl]-2-oxo-1,3-oxazolidin-5-yl]methyl)thiophene-2-carboxamide; Homo sapiens [de Candia 2009a]
- 5-butyl-2-(3-carbamimidoyl-phenyl)-2H-pyrazole-3-carboxylic acid (2'-sulfamoyl-biphenyl-4-yl)-amide; Homo sapiens [Pinto 2001]
- 5-chloro-3-[(5-chloro-2-pyridyl)carbamoyl]-2-[[4-(4-methyl-1,4-diazepan-1-yl)benzoyl]amino]phenyl beta-D-glucopyranosiduronic acid; Homo sapiens [Ishihara 2015]
- 5-chloro-3-hydroxy-4'-methoxy-2-[[4-(4-methyl-1,4-diazepan-1-yl)benzoyl]amino]benzanilide; Homo sapiens [Ishihara 2015]
- 5-chloro-N-(1-oxo-2-[3-[(pyridin-4-ylamino)methyl]benzyl]-2,3-dihydro-1H-isoindol-4-yl)thiophene-2-carboxamide; Homo sapiens [Pinto 2010]
- 5-chloro-N-(2-[[1-(propan-2-yl)piperidin-4-yl](1,3-thiazol-2-ylmethyl)sulfamoyl]ethyl)thiophene-2-carboxamide; Homo sapiens [de Candia 2009a]
- 5-chloro-N-(4-[2-[4-(4-methylpiperazin-1-yl)piperidin-1-yl]-2-oxoethyl]-1,3-thiazol-2-yl)thiophene-2-carboxamide; Homo sapiens [de Candia 2009a]
- 5-chloro-N-(5-chloro-2-pyridyl)-2-[[4-(4-methyl-1,4-diazepan-1-yl)benzoyl]amino]benzamide; Homo sapiens [Ishihara 2015]
- 5-chloro-N-(5-chloro-2-pyridyl)-3-hydroxy-2-[[4-(4-methyl-1,4-diazepan-1-yl)benzoyl]amino]benzamide (AS1468240, potent inhibitor); Homo sapiens [Ishihara 2015]
- 5-chloro-N-(5-chloropyridin-2-yl)-2-([4-[(2-imino-1,3-oxazolidin-3-yl)methyl]benzoyl]amino)benzamide; Homo sapiens [Pinto 2010]
- 5-chloro-N-(5-chloropyridin-2-yl)-2-([4-[(dimethylamino)methyl]benzoyl]amino)benzamide; Homo sapiens [Pinto 2010]
- 5-chloro-N-(5-chloropyridin-2-yl)-2-([[trans-4-(3-oxomorpholin-4-yl)cyclohexyl]carbonyl]amino)benzamide; Homo sapiens [de Candia 2009a]
- 5-chloro-N-(5-chloropyridin-2-yl)-2-[(4-[[ethanimidoyl(methyl)amino]methyl]benzoyl)amino]benzamide; Homo sapiens [Pinto 2010]
- 5-chloro-N-(5-chloropyridin-2-yl)-2-[[2-fluoro-4-(2-oxopyridin-1(2H)-yl)benzoyl]amino]-3-methoxybenzamide; Homo sapiens [de Candia 2009a]
- 5-chloro-N-(5-chloropyridin-2-yl)-2-[[4-(N,N-dimethylcarbamimidoyl)benzoyl]amino]benzamide; Homo sapiens [Pinto 2010]
- 5-chloro-N-(5-chloropyridin-2-yl)-2-[[4-(piperidin-1-ylcarbonoimidoyl)benzoyl]amino]benzamide; Homo sapiens [Pinto 2010]
- 5-chloro-N-(5-chloropyridin-2-yl)-3-hydroxy-2-{[4-(4-methyl-1,4-diazepan-1-yl)benzoyl]amino}benzamide; Homo sapiens [Ishihara 2015]
- 5-chloro-N-(5-chloropyridin-2-yl)-3-methoxy-2-[[4-(2-oxopiperidin-1-yl)benzoyl]amino]benzamide; Homo sapiens [Pinto 2010]
- 5-chloro-N-(5-chloropyridin-2-yl)-3-methoxy-2-[[4-(2-oxopyridin-1(2H)-yl)benzoyl]amino]benzamide; Homo sapiens [de Candia 2009a]
- 5-chloro-N-([(5R)-3-[4-(2-imino-1,3-oxazolidin-3-yl)phenyl]-4,5-dihydro-1,2-oxazol-5-yl]methyl)thiophene-2-carboxamide; Homo sapiens [de Candia 2009a]
- 5-chloro-N-([(5S)-2-imino-3-[4-(2-oxo-1,3-oxazolidin-3-yl)phenyl]-1,3-oxazolidin-5-yl]methyl)thiophene-2-carboxamide; Homo sapiens [de Candia 2009a]
- 5-chloro-N-([(5S)-2-imino-3-[4-(3-oxomorpholin-4-yl)phenyl]-1,3-oxazolidin-5-yl]methyl)thiophene-2-carboxamide; Homo sapiens [de Candia 2009a]
- 5-chloro-N-([(5S)-2-oxo-3-[4-(2-oxopyrrolidin-1-yl)phenyl]-1,3-oxazolidin-5-yl]methyl)thiophene-2-carboxamide; Homo sapiens [Pinto 2010]
- 5-chloro-N-([(5S)-2-oxo-3-[4-(3-oxomorpholin-4-yl)phenyl]-1,3-oxazolidin-5-yl]methyl)thiophene-2-carboxamide; Homo sapiens [Pinto 2010]
- 5-chloro-N-([(5S)-3-[2-fluoro-4-(3-oxomorpholin-4-yl)phenyl]-2-oxo-1,3-oxazolidin-5-yl]methyl)thiophene-2-carboxamide; Homo sapiens [de Candia 2009a]
- 5-chloro-N-([(5S)-3-[3-cyclopropyl-4-(5-oxo-1,4-oxazepan-4-yl)phenyl]-2-oxo-1,3-oxazolidin-5-yl]methyl)thiophene-2-carboxamide; Homo sapiens [de Candia 2009a]
- 5-chloro-N-([(5S)-3-[3-fluoro-4-(morpholin-4-yl)phenyl]-2-oxo-1,3-oxazolidin-5-yl]methyl)thiophene-2-carboxamide; Homo sapiens [Pinto 2010]
- 5-chloro-N-([(5S)-3-[3-fluoro-4-(thiomorpholin-4-yl)phenyl]-2-oxo-1,3-oxazolidin-5-yl]methyl)thiophene-2-carboxamide; Homo sapiens [Pinto 2010]
- 5-chloro-N-([(5S)-3-[4-(morpholin-4-yl)phenyl]-2-oxo-1,3-oxazolidin-5-yl]methyl)thiophene-2-carboxamide; Homo sapiens [de Candia 2009a]
- 5-chloro-N-([1-[2-(3-oxopiperazin-1-yl)-4-(2-oxopyridin-1(2H)-yl)phenyl]-1H-imidazol-4-yl]methyl)thiophene-2-carboxamide; Homo sapiens [de Candia 2009a]
- 5-chloro-N-([1-[2-(methylamino)-4-(2-oxopyridin-1(2H)-yl)phenyl]-1H-1,2,3-triazol-4-yl]methyl)thiophene-2-carboxamide; Homo sapiens [de Candia 2009a]
- 5-chloro-N-([1-[4-(2-imino-1,3-oxazolidin-3-yl)phenyl]-3-phenyl-1H-pyrazol-4-yl]methyl)thiophene-2-carboxamide; Homo sapiens [de Candia 2009a]
- 5-chloro-N-([1-[4-(2-oxopyridin-1(2H)-yl)-2-(piperazin-1-yl)phenyl]-1H-1,2,3-triazol-4-yl]methyl)thiophene-2-carboxamide; Homo sapiens [de Candia 2009a]
- 5-chloro-N-([1-[4-(2-oxopyridin-1(2H)-yl)phenyl]-1H-imidazol-4-yl]methyl)thiophene-2-carboxamide; Homo sapiens [de Candia 2009a]
- 5-chloro-N-([3-[4-(3-oxomorpholin-4-yl)phenyl]-1,2,4-oxadiazol-5-yl]methyl)thiophene-2-carboxamide; Homo sapiens [de Candia 2009a]
- 5-chloro-N-([4-[6-fluoro-7-(methylamino)-2,4-dioxo-1,4-dihydroquinazolin-3(2H)-yl]phenyl]carbamoyl)thiophene-2-sulfonamide; Homo sapiens [de Candia 2009a]
- 5-chloro-N-[(1-[3-methyl-4-(3-oxomorpholin-4-yl)phenyl]-2-[[(methylsulfonyl)amino]methyl]-1H-imidazol-4-yl)methyl]thiophene-2-carboxamide; Homo sapiens [de Candia 2009a]
- 5-chloro-N-[(1R,2S)-2-([4-[1-(pyrrolidin-1-ylmethyl)cyclopropyl]benzoyl]amino)cyclopentyl]thiophene-2-carboxamide; Homo sapiens [Pinto 2010]
- 5-chloro-N-[(1R,2S)-2-[[4-(2-oxopyridin-1(2H)-yl)benzoyl]amino]cyclopentyl]thiophene-2-carboxamide; Homo sapiens [Pinto 2010]
- 5-chloro-N-[(1R,4R)-4-[[2-fluoro-4-(2-oxopyrazin-1(2H)-yl)phenyl]carbamoyl]-2-(2-oxopropyl)cyclopentyl]thiophene-2-carboxamide; Homo sapiens [de Candia 2009a]
- 5-chloro-N-[(1R,4S)-2-ethoxy-4-[[2-fluoro-4-(2-oxopyridin-1(2H)-yl)phenyl]carbamoyl]cyclopentyl]thiophene-2-carboxamide; Homo sapiens [de Candia 2009a]
- 5-chloro-N-[(1R,4S)-4-[[2-fluoro-4-(2-oxopyrazin-1(2H)-yl)phenyl]carbamoyl]-2-hydroxycyclopentyl]thiophene-2-carboxamide; Homo sapiens [de Candia 2009a]
- 5-chloro-N-[(1S,2S)-2-[[2-fluoro-4-(2-oxopyridin-1(2H)-yl)phenyl]carbamoyl]cyclohexyl]pyridine-2-carboxamide; Homo sapiens [de Candia 2009a]
- 5-chloro-N-[(2R)-3-methoxy-1-[[3-methyl-4-(3-oxomorpholin-4-yl)phenyl]amino]-1-oxopropan-2-yl]thiophene-2-carboxamide; Homo sapiens [Pinto 2010]
- 5-chloro-N-[(3R)-1-(3-methyl-2,3,4,5-tetrahydro-1H-3-benzazepin-7-yl)-5-oxopyrrolidin-3-yl]thiophene-2-carboxamide; Homo sapiens [de Candia 2009a]
- 5-chloro-N-[(3R)-1-[2-fluoro-4-(3-oxomorpholin-4-yl)phenyl]-5-oxopyrrolidin-3-yl]thiophene-2-carboxamide; Homo sapiens [de Candia 2009a]
- 5-chloro-N-[(3R,4R)-1-(2-[[2-fluoro-4-(2-oxopyridin-1(2H)-yl)phenyl]amino]-2-oxoethyl)-4-methoxypyrrolidin-3-yl]thiophene-2-carboxamide; Homo sapiens [de Candia 2009a]
- 5-chloro-N-[(3R,4S)-4-[[2-fluoro-4-(2-oxopyridin-1(2H)-yl)phenyl]carbamoyl]-1-(methylsulfonyl)pyrrolidin-3-yl]pyridine-2-carboxamide; Homo sapiens [de Candia 2009a]
- 5-chloro-N-[(3S)-1-(2-[[2-fluoro-4-(2-oxopyridin-1(2H)-yl)phenyl]amino]-2-oxoethyl)-4-methoxypyrrolidin-3-yl]thiophene-2-carboxamide; Homo sapiens [Pinto 2010]
- 5-chloro-N-[(3S,4S)-3-[[2-fluoro-4-(2-oxopyridin-1(2H)-yl)phenyl]carbamoyl]-1-methylpiperidin-4-yl]pyridine-2-carboxamide; Homo sapiens [de Candia 2009a]
- 5-chloro-N-[1-(2-[[2-fluoro-4-(2-oxopyridin-1(2H)-yl)phenyl]amino]-2-oxoethyl)-1H-1,2,4-triazol-3-yl]thiophene-2-carboxamide; Homo sapiens [de Candia 2009a]
- 5-chloro-N-[1-[(3-methyl-2,3,4,5-tetrahydro-1H-3-benzazepin-7-yl)carbamoyl]cyclopropyl]thiophene-2-carboxamide; Homo sapiens [de Candia 2009a]
- 5-chloro-N-[1-oxo-2-[3-(3-oxomorpholin-4-yl)benzyl]-2,3-dihydro-1H-isoindol-4-yl]thiophene-2-carboxamide; Homo sapiens [de Candia 2009a]
- 5-chloro-N-[2-[3-(2-imino-1,3-oxazolidin-3-yl)benzyl]-3-oxo-2,3-dihydro-1H-isoindol-4-yl]thiophene-2-carboxamide; Homo sapiens [de Candia 2009a]
- 5-chloro-N-[3-oxo-2-[3-(3-oxomorpholin-4-yl)benzyl]-2,3-dihydro-1H-isoindol-4-yl]thiophene-2-carboxamide; Homo sapiens [de Candia 2009a]
- 5-chloro-N-[4-(dimethylamino)-2-[[4-(2-imino-1,3-oxazolidin-3-yl)phenyl]carbamoyl]-5-methylphenyl]thiophene-2-carboxamide; Homo sapiens [de Candia 2009a]
- 5-chloro-N-[[(5R)-3-[4-[2-(furan-2-yl)-4,5-dihydro-1H-imidazol-1-yl]phenyl]-2-oxo-1,3-oxazolidin-5-yl]methyl]thiophene-2-carboxamide; Homo sapiens [de Candia 2009a]
- 5-chloro-N-[[(5S)-3-[2-fluoro-4-[3-(hydroxymethyl)-2-oxopyridin-1(2H)-yl]phenyl]-2-oxo-1,3-oxazolidin-5-yl]methyl]thiophene-2-carboxamide; Homo sapiens [de Candia 2009a]
- 5-chloro-N-[[(5S)-3-[4-[3-(hydroxymethyl)-2-oxopyridin-1(2H)-yl]-3-methylphenyl]-2-oxo-1,3-oxazolidin-5-yl]methyl]thiophene-2-carboxamide; Homo sapiens [de Candia 2009a]
- 5-chloro-N-[[(5S)-3-[4-[3-[2-[(2-hydroxyethyl)amino]ethyl]-2-oxopyridin-1(2H)-yl]-3-(methoxymethyl)phenyl]-2-oxo-1,3-oxazolidin-5-yl]methyl]thiophene-2-carboxamide; Homo sapiens [de Candia 2009a]
- 5-chloro-N-[[(5S)-3-[4-[3-[2-[(trans-4-hydroxycyclohexyl)amino]ethoxy]-2-oxopyridin-1(2H)-yl]-3-methylphenyl]-2-oxo-1,3-oxazolidin-5-yl]methyl]thiophene-2-carboxamide; Homo sapiens [de Candia 2009a]
- 5-chloro-N-[[3-(4-cyanophenyl)-4,5-dihydro-1,2-oxazol-5-yl]methyl]thiophene-2-carboxamide; Homo sapiens [de Candia 2009a]
- 5-ethynyl-N-(2-methyl-1-[[3-methyl-4-(3-oxomorpholin-4-yl)phenyl]amino]-1-oxopropan-2-yl)thiophene-2-carboxamide; Homo sapiens [de Candia 2009a]
- 6-(2'-[[(3R)-3-hydroxypyrrolidin-1-yl]methyl]biphenyl-4-yl)-1-(4-methoxyphenyl)-3-(trifluoromethyl)-1,4,5,6-tetrahydro-7H-pyrazolo[3,4-c]pyridin-7-one; Homo sapiens [Pinto 2006]
- 6-(2'-[[(3R)-3-hydroxypyrrolidin-1-yl]methyl]biphenyl-4-yl)-1-(4-methoxyphenyl)-7-oxo-4,5,6,7-tetrahydro-1H-pyrazolo[3,4-c]pyridine-3-carboxamide; Homo sapiens [de Candia 2009a]
- 6-(2'-[[(3R)-3-hydroxypyrrolidin-1-yl]methyl]biphenyl-4-yl)-1-(4-methoxyphenyl)-7-oxo-6,7-dihydro-1H-pyrazolo[4,3-d]pyrimidine-3-carboxamide; Homo sapiens [Fevig 2006]
- 6-(2'-[[(3R)-3-hydroxypyrrolidin-1-yl]methyl]biphenyl-4-yl)-1-[3-(5-oxo-4,5-dihydro-1H-1,2,4-triazol-3-yl)phenyl]-3-(trifluoromethyl)-1,4,5,6-tetrahydro-7H-pyrazolo[3,4-c]pyridin-7-one; Homo sapiens [Quan 2010]
- 6-(4-[1-[(dimethylamino)methyl]cyclopropyl]phenyl)-1-(4-methoxyphenyl)-3-(trifluoromethyl)-1,4,5,6-tetrahydro-7H-pyrazolo[3,4-c]pyridin-7-one; Homo sapiens [Qiao 2008, de Candia 2009a]
- 6-(4-[2-[(dimethylamino)methyl]-1H-imidazol-1-yl]phenyl)-1-[3-(5-oxo-4,5-dihydro-1H-1,2,4-triazol-3-yl)phenyl]-3-(trifluoromethyl)-1,4,5,6-tetrahydro-7H-pyrazolo[3,4-c]pyridin-7-one; Homo sapiens [Quan 2010]
- 6-(4-[2-[(dimethylamino)methyl]cyclopenta-2,4-dien-1-yl]phenyl)-1-(4-methoxyphenyl)-3-(trifluoromethyl)-1,4,5,6-tetrahydro-7H-pyrazolo[3,4-c]pyridin-7-one; Homo sapiens [de Candia 2009a]
- 6-[2'-(methylsulfonyl)biphenyl-4-yl]-1-[3-(5-oxo-4,5-dihydro-1H-1,2,4-triazol-3-yl)phenyl]-3-(trifluoromethyl)-1,4,5,6-tetrahydro-7H-pyrazolo[3,4-c]pyridin-7-one; Homo sapiens [Quan 2010]
- 6-[2'-[(aminooxy)sulfinyl]-3-fluorobiphenyl-4-yl]-1-(4-methoxyphenyl)-7-oxo-4,5,6,7-tetrahydro-1H-pyrazolo[4,3-d]pyrimidine-3-carboxamide; Homo sapiens [Fevig 2006]
- 6-[2'-[(aminooxy)sulfinyl]biphenyl-4-yl]-1-(4-methoxyphenyl)-4-methyl-3-(trifluoromethyl)-1,6-dihydro-7H-pyrazolo[3,4-d]pyridazin-7-one; Homo sapiens [Fevig 2006]
- 6-[2'-[(aminooxy)sulfinyl]biphenyl-4-yl]-1-(4-methoxyphenyl)-7-oxo-4,5,6,7-tetrahydro-1H-pyrazolo[4,3-d]pyrimidine-3-carboxamide; Homo sapiens [Fevig 2006]
- 6-[2'-[(aminooxy)sulfinyl]biphenyl-4-yl]-1-(4-methoxyphenyl)-7-oxo-4,5,6,7-tetrahydro-1H-pyrazolo[4,3-d]pyrimidine-3-carboxylic acid; Homo sapiens [Fevig 2006]
- 6-[2'-[(aminooxy)sulfinyl]biphenyl-4-yl]-3-(iminomethyl)-1-(4-methoxyphenyl)-1,4,5,6-tetrahydro-7H-pyrazolo[4,3-d]pyrimidin-7-one; Homo sapiens [Fevig 2006]
- 6-[2'-[(dimethylamino)methyl]biphenyl-4-yl]-1-(3-nitrophenyl)-3-(trifluoromethyl)-1,4,5,6-tetrahydro-7H-pyrazolo[3,4-c]pyridin-7-one; Homo sapiens [Pinto 2006]
- 6-[2'-[(dimethylamino)methyl]biphenyl-4-yl]-1-(4-ethylphenyl)-3-(trifluoromethyl)-1,4,5,6-tetrahydro-7H-pyrazolo[3,4-c]pyridin-7-one; Homo sapiens [Pinto 2006]
- 6-[2'-[(dimethylamino)methyl]biphenyl-4-yl]-1-(4-methoxyphenyl)-3-(trifluoromethyl)-1,4,5,6-tetrahydro-7H-pyrazolo[3,4-c]pyridin-7-one; Homo sapiens [Pinto 2006, de Candia 2009a]
- 6-[2'-[(dimethylamino)methyl]biphenyl-4-yl]-1-[3-(5-oxo-4,5-dihydro-1H-1,2,4-triazol-3-yl)phenyl]-3-(trifluoromethyl)-1,4,5,6-tetrahydro-7H-pyrazolo[3,4-c]pyridin-7-one; Homo sapiens [Quan 2010]
- 6-[2'-[(dimethylamino)methyl]biphenyl-4-yl]-1-[3-(iminomethyl)phenyl]-3-(trifluoromethyl)-1,4,5,6-tetrahydro-7H-pyrazolo[3,4-c]pyridin-7-one; Homo sapiens [Pinto 2006]
- 6-[2'-[(dimethylamino)methyl]biphenyl-4-yl]-3-(iminomethyl)-1-(4-methoxyphenyl)-1,6-dihydro-7H-pyrazolo[4,3-d]pyrimidin-7-one; Homo sapiens [Fevig 2006]
- 6-[2'-[(dimethylamino)methyl]biphenyl-4-yl]-3-(iminomethyl)-1-(4-methoxyphenyl)-5-methyl-1,6-dihydro-7H-pyrazolo[4,3-d]pyrimidin-7-one; Homo sapiens [Fevig 2006]
- 6-[2-(4-chlorophenyl)[1,2,4]triazolo[1,5-a]pyrimidin-7-yl]-2,2,4,7-tetramethyl-1,2,3,4-tetrahydroquinoline (16% activity at 0.005 mM; 35% activity at 0.03 mM; 63% activity at 0.001 mM; 67% activity at 0.03 mM; 76% activity at 0.005 mM; 82% activity at 0.03 mM; 85% activity at 0.005 mM; 87% activity at 0.03 mM; 8% activity at 0.005 mM; 94% activity at 0.03 mM); Homo sapiens [Ilin 2019]
- 6-[3-fluoro-2'-(pyrrolidin-1-ylmethyl)biphenyl-4-yl]-1-(4-methoxyphenyl)-7-oxo-6,7-dihydro-1H-pyrazolo[4,3-d]pyrimidine-3-carboxamide; Homo sapiens [Fevig 2006]
- 6-[4-(1-[[(3R)-3-hydroxypyrrolidin-1-yl]methyl]cyclopropyl)phenyl]-1-(4-methoxyphenyl)-3-(trifluoromethyl)-1,4,5,6-tetrahydro-7H-pyrazolo[3,4-c]pyridin-7-one; Homo sapiens [Qiao 2008]
- 6-[4-([(2S)-4-[(3-chloro-1H-indol-6-yl)sulfonyl]-2-methyl-6-oxopiperazin-1-yl]methyl)phenyl]-2-methylpyridazin-3(2H)-one; Homo sapiens [de Candia 2009a]
- 6-[4-([4-[(3-chloro-1H-indol-6-yl)sulfonyl]-3-hydroxypiperazin-1-yl]carbonyl)piperidin-1-yl]-2-methylpyridazin-3(2H)-one; Homo sapiens [de Candia 2009a]
- 6-[4-([4-[(5-chloro-1H-indol-2-yl)sulfonyl]-2-oxopiperazin-1-yl]methyl)phenyl]-2-[2-(dimethylamino)ethyl]pyridazin-3(2H)-one; Homo sapiens [de Candia 2009a]
- 6-chloro-benzo[b]thiophene-2-sulfonic acid [2-oxo-1-(1H-pyrrolo[2,3-c]pyridin-2-ylmethyl)-pyrrolidin-3-yl]-amide; Homo sapiens [Choi-Sledeski 2003]
- 6-chloro-benzo[b]thiophene-2-sulfonic acid [2-oxo-1-(1H-pyrrolo[3,2-c]pyridin-2-ylmethyl)-pyrrolidin-3-yl]-amide; Homo sapiens [Choi-Sledeski 2003]
- 6-chloro-N-[(3S)-1-(5-fluoro-1,2,3,4-tetrahydroisoquinolin-6-yl)-2-oxopyrrolidin-3-yl]naphthalene-2-sulfonamide; Homo sapiens [de Candia 2009a, Watson 2011]
- 6-chloro-N-[(3S)-1-(6-fluoro-2,3,4,5-tetrahydro-1H-2-benzazepin-7-yl)-2-oxopyrrolidin-3-yl]naphthalene-2-sulfonamide; Homo sapiens [Watson 2011]
- 6-chloro-N-[(3S)-1-(7-fluoro-1,2,3,4-tetrahydroisoquinolin-6-yl)-2-oxopyrrolidin-3-yl]naphthalene-2-sulfonamide; Homo sapiens [Watson 2011]
- 6-chloro-N-[(3S)-1-[(1R)-1-(dimethylamino)-2,3-dihydro-1H-inden-5-yl]-2-oxopyrrolidin-3-yl]naphthalene-2-sulfonamide; Homo sapiens [Young 2011]
- 6-chloro-N-[(3S)-1-[(1S)-1-(dimethylamino)-2,3-dihydro-1H-inden-5-yl]-2-oxopyrrolidin-3-yl]naphthalene-2-sulfonamide; Homo sapiens [Young 2011]
- 6-chloro-N-[(3S)-1-[(1S)-1-(methylamino)-2,3-dihydro-1H-inden-5-yl]-2-oxopyrrolidin-3-yl]naphthalene-2-sulfonamide; Homo sapiens [Young 2011]
- 6-chloro-N-[(3S)-1-[1-(dimethylamino)-2,3-dihydro-1H-inden-5-yl]-2-oxopyrrolidin-3-yl]naphthalene-2-sulfonamide; Homo sapiens [Young 2011]
- 6-chloro-N-[(3S)-1-[1-(methylamino)-2,3-dihydro-1H-inden-5-yl]-2-oxopyrrolidin-3-yl]naphthalene-2-sulfonamide; Homo sapiens [Young 2011]
- 6-chloro-N-[(3S)-1-[2-fluoro-4-[(1S)-1-(methylamino)ethyl]phenyl]-2-oxopyrrolidin-3-yl]naphthalene-2-sulfonamide; Homo sapiens [Watson 2011]
- 6-chloro-N-[(3S)-1-[4-(1-methylpyrrolidin-2-yl)phenyl]-2-oxopyrrolidin-3-yl]naphthalene-2-sulfonamide; Homo sapiens [Young 2011]
- 6-chloro-N-[(3S)-2-oxo-1-(1,2,3,4-tetrahydroisoquinolin-6-yl)pyrrolidin-3-yl]naphthalene-2-sulfonamide; Homo sapiens [Watson 2011]
- 6-chloro-N-[(3S)-2-oxo-1-(1,2,3,4-tetrahydroisoquinolin-7-yl)pyrrolidin-3-yl]naphthalene-2-sulfonamide; Homo sapiens [Watson 2011]
- 6-chloro-N-[(3S)-2-oxo-1-(2,3,4,5-tetrahydro-1H-2-benzazepin-7-yl)pyrrolidin-3-yl]naphthalene-2-sulfonamide; Homo sapiens [Watson 2011]
- 6-chloro-N-[(3S)-2-oxo-1-[4-(pyrrolidin-2-yl)phenyl]pyrrolidin-3-yl]naphthalene-2-sulfonamide; Homo sapiens [Young 2011]
- 6-chloro-N-[(3S)-2-oxo-1-[4-[(2R)-pyrrolidin-2-yl]phenyl]pyrrolidin-3-yl]naphthalene-2-sulfonamide; Homo sapiens [Young 2011]
- 6-chloro-N-[(3S)-2-oxo-1-[4-[(2S)-pyrrolidin-2-yl]phenyl]pyrrolidin-3-yl]naphthalene-2-sulfonamide; Homo sapiens [Young 2011]
- 6-chloro-N-[1-(2-fluoro-4-piperidin-1-ylphenyl)-2-oxopiperidin-3-yl]naphthalene-2-sulfonamide; Homo sapiens [Smallheer 2008]
- 6-chloro-N-[1-(2-fluoro-4-pyridin-4-ylphenyl)-2-oxopiperidin-3-yl]naphthalene-2-sulfonamide; Homo sapiens [Smallheer 2008]
- 6-chloro-N-[1-(4-[2-[(dimethylamino)methyl]-1H-imidazol-1-yl]-2-fluorophenyl)-2-oxopiperidin-3-yl]naphthalene-2-sulfonamide; Homo sapiens [Smallheer 2008]
- 6-chloro-N-[1-(4-[2-[(dimethylamino)methyl]-1H-imidazol-1-yl]-2-fluorophenyl)-2-oxopyrrolidin-3-yl]naphthalene-2-sulfonamide; Homo sapiens [Pinto 2010]
- 6-chloro-N-[1-[(2S)-1-(morpholin-4-yl)-1-oxopropan-2-yl]-2-oxopyrrolidin-3-yl]naphthalene-2-sulfonamide; Homo sapiens [Pinto 2010]
- 6-chloro-N-[1-[2-fluoro-4-(2-oxopiperidin-1-yl)phenyl]-2-oxopiperidin-3-yl]naphthalene-2-sulfonamide; Homo sapiens [Smallheer 2008]
- 6-chloro-N-[1-[2-fluoro-4-(2-oxopyridin-1(2H)-yl)phenyl]-2-oxopiperidin-3-yl]naphthalene-2-sulfonamide; Homo sapiens [Smallheer 2008]
- 6-chloro-N-[1-[2-fluoro-4-(2-oxopyridin-1(2H)-yl)phenyl]-2-oxopiperidin-3-yl]thieno[2,3-b]pyridine-2-sulfonamide; Homo sapiens [Smallheer 2008]
- 6-chloro-N-[1-[3-fluoro-2'-(methylsulfonyl)biphenyl-4-yl]-2-oxopyrrolidin-3-yl]naphthalene-2-sulfonamide; Homo sapiens [Pinto 2010]
- 6-chloro-N-[2-oxo-1-[4-(2-oxopyridin-1(2H)-yl)phenyl]piperidin-3-yl]thieno[2,3-b]pyridine-2-sulfonamide; Homo sapiens [Smallheer 2008]
- 6-chloro-N-methyl-N-[(3S)-2-oxo-1-(1H-pyrrolo[2,3-c]pyridin-2-ylmethyl)pyrrolidin-3-yl]-1-benzothiophene-2-sulfonamide; Homo sapiens [Pinto 2010]
- 7'-[(6-chloronaphthalen-2-yl)sulfonyl]-8a'-(hydroxymethyl)-1-(pyridin-4-yl)tetrahydro-5'H-spiro[piperidine-4,2'-[1,3]thiazolo[3,2-a]pyrazin]-5'-one; Homo sapiens [Pinto 2010]
- 7-([7-[(1-ethanimidoylpiperidin-4-yl)oxy]-3-oxo-2,3-dihydro-4H-1,4-benzoxazin-4-yl]methyl)naphthalene-2-carboximidamide; Homo sapiens [Pinto 2010]
- 7-[(2R)-5-[(1-ethanimidoylpiperidin-4-yl)methyl]-1-(ethylsulfonyl)-2,3-dihydro-1H-indol-2-yl]naphthalene-2-carboximidamide; Homo sapiens [Pinto 2010]
- 7-oxo-1-[3-(5-oxo-4,5-dihydro-1H-1,2,4-triazol-3-yl)phenyl]-6-[2'-(pyrrolidin-1-ylmethyl)biphenyl-4-yl]-4,5,6,7-tetrahydro-1H-pyrazolo[3,4-c]pyridine-3-carboxamide; Homo sapiens [Quan 2010]
- 8-amino-N-[(1R)-2-[4-[4-fluoro-2-(methylsulfonyl)phenyl]piperazin-1-yl]-2-oxo-1-phenylethyl]naphthalene-2-carboxamide; Homo sapiens [Pinto 2010]
- 8-amino-N-[(1R)-2-oxo-1-phenyl-2-[4-(pyridin-4-yl)piperazin-1-yl]ethyl]naphthalene-2-carboxamide; Homo sapiens [Pinto 2010]
- [2-([4-[(5S)-5-([[(5-chlorothiophen-2-yl)carbonyl]amino]methyl)-2-oxo-1,3-oxazolidin-3-yl]phenyl]amino)ethoxy]acetic acid; Homo sapiens [de Candia 2009a]
- [4-[(5-chloro-1H-indol-2-yl)sulfonyl]piperazin-1-yl](5-methyl-4,5,6,7-tetrahydro[1,3]thiazolo[5,4-c]pyridin-2-yl)methanone; Homo sapiens [de Candia 2009a]
- [5-(4-[3-[(6-chloronaphthalen-2-yl)sulfonyl]propanoyl]piperazin-1-yl)imidazo[1,2-a]pyridin-2-yl]methanol (good oral bioavailability after oral administration at a dose of 3 mg/kg in fasted monkeys. Pharmakokinetics study); Macaca fascicularis [Imaeda 2008a]
- [5-(4-[3-[(6-chloronaphthalen-2-yl)sulfonyl]propanoyl]piperazin-1-yl)imidazo[1,2-a]pyridin-2-yl]methanol (selective and orally bioavailable inhibitor); Homo sapiens [Imaeda 2008a]
- [[4-(2-[[(5-carbamimidoyl-2-hydroxyphenyl)sulfonyl]amino]ethyl)-2'-(methylsulfonyl)biphenyl-3-yl]oxy]acetic acid; Homo sapiens [Pinto 2010]
- abciximab (glycoprotein IIb/IIIa receptor-antagonist, 3.8% inhibition at 0.140 mM in absence of heparin, 49% inhibition at 0.14 mM in presence of heparin 1 U/ml); Homo sapiens [Li 2000]
- actinomycin (no remaining enzyme activityafter 20 h); Mus musculus [Pejler 2000]
- active site-mutated activated protein C; Homo sapiens [Norstrom 2006]
- AduNAP4 (an anticoagulant peptide from the blood-feeding human hookworm, Ancylostoma duodenale, that consits of 104 amino acids including a predicted 23-residue signal peptide. Cloning and recombinant expression of His-tagged and thioredoxin-tagged in Escherichia coli strain BL21, GenBank ID EU552548. Exhibits mixed-type inhibition versus factor Xa); Homo sapiens [Gan 2009]
- Alpha1-proteinase inhibitor (engineering of functional exosites in P1 Arg variant increases the association rate constant for the reactions with factors Xa and IXa, without affecting the inhibitor reactions with trypsin and thrombin. Mutation K222Y/L224E in alpha1-proteinase inhibitor increases the association rate constant 14fold); Homo sapiens [Izaguirre 2009]
- amblyomin-X (cloning of the inhibitor from the salivary glands of the tick Amblyomma cajennense, the transcript codes for a protein with unique structure containing an N-terminal Kunitz-type domain and a C-terminus, which acts as an inhibitor factor Xa, recombinant inhibitor expression in Escherichia coli, amblyomin-X structure-function relationships, molecular modelling, overview); Homo sapiens [Batista 2010]
- Ancylostoma ceylanicum anticoagulant peptide 1 (i.e. AcAP1, natural enzyme inhibitor from human specific hookworm, cloned and sequenced, GenBank accession number AF399710, purified, recombinant expression in Escherichia coli, possesses anticoagulant activity in vivo, specific inhibition of factor Xa, no inhibition of other proteases like thrombin, kallikrein, or coagulation factor XIIa, inhibition mechanism); Homo sapiens [Harrison 2002]
- Ancylostoma ceylanicum anticoagulant peptide 5 (i.e. AcAP5, natural enzyme inhibitor from dog specific hookworm, also inhibits the human factor Xa, competitive to AcAP1); Homo sapiens [Harrison 2002]
- antistasin (naturally occurring inhibitor, anticoagulant isolated from Mexican leech Haementeria officinalis, slow, tight-binding, selective inhibitor protein); Homo sapiens [Leadley 2001b]
- antistasin the inhibitor exerts its inhibitory effect at a site removed from the active site of factor Xa; Homo sapiens [Mao 1998]
- antithrombin (Arg150 of the autolysis loop is involved in specific interaction with the activated conformation of antithrombin); Homo sapiens [Manithody 2002]
- antithrombin (allosteric activation of antithrombin as a factor IXa and Xa inhibitor requires binding of a high-affinity heparin pentasaccharide and involves mitigation of repression rather than positive enhancement, via a mechanism in which heparin activates antithrombin by mitigating an unfavorable surface interaction, by altering its nature, and by moving the attached proteinase away from the site of the unfavorable interaction through RCL expulsion, detailed overview); Homo sapiens [Gettins 2009]
- antithrombin (complete inhibition); Bos taurus, Homo sapiens [Daubie 2006]
- antithrombin (heparin and antithrombin-binding sulfated pentasaccharide DEFGH, and derivatives thereof, activate antithrombin, design of two tetra-sulfated N-arylacyl tetrahydroisoquinoline variants as potential nonsaccharide activators of antithrombin, binding affinities, kinetics, and binding sites, modeling, overview. Second-order rate constants of antithrombin inhibition of factor Xa in the presence and absence of the designed activators show antithrombin activation in the range of 8-80fold at pH 6.0); Homo sapiens [Al-Horani 2011]
- antithrombin (human recombinant protein, competitive inhibition, heparin-activated antithrombin, interaction and inhibition mechanism involving inhibitor residues Tyr253, as well as Glu255, Glu237, and Arg399, and exosites generated via heparin binding, rapid kinetic studies, wild-type and mutant antithrombins, overview); Homo sapiens [Izaguirre 2007]
- antithrombin (i.e. HAT, serpin, human, recombinant from expression in human 293 cells, inhibition is increased by heparin); Homo sapiens [Rezaie 2001]
- antithrombin (inhibition is enhanced by heparin. Ca2+ increases about 3fold the inhibition rate of wild-type recombinant enzyme over that in presence of EDTA); Homo sapiens [Whinna 2004]
- antithrombin (irreversible inhibition); Homo sapiens [Verhoef 2017]
- antithrombin III (90% inhibition of factor Xa at 0.01 mg/ml in presence of heparin and 5% inhibition of prothrombinase complex activity at 1 U/ml); Mus musculus [Chan 2002]

Enzyme: EC 3.4.21.6: coagulation factor Xa.

References:
[Mao 1998] Mao, S.S.; Przysiecki, C.T.; Krueger, J.A.; Cooper, C.M.; Lewis, S.D.; Joyce, J.; Lellis, C.; Garsky, V.M.; Sardana, M.; Shafer, J.A. Selective inhibition of factor Xa in the prothrombinase complex by the carboxyl-terminal domain of antistasin (1998), J. Biol. Chem., 273, 30086-30091.
[Monnaie 2000] Monnaie, D.; Arosio, D.; Griffon, N.; Rose, T.; Rezaie, A.R.; Di Cera, E. Identification of a binding site for quaternary amines in factor Xa (2000), Biochemistry, 39, 5349-5354.
[Manithody 2002] Manithody, C.; Yang, L.; Rezaie, A.R. Role of basic residues of the autolysis loop in the catalytic function of factor Xa (2002), Biochemistry, 41, 6780-6788.
[Rezaie 2001] Rezaie, A.R.; Yang, L. Probing the molecular basis of factor Xa specificity by mutagenesis of the serpin, antithrombin (2001), Biochim. Biophys. Acta, 1528, 167-176.
[Leadley 2001b] Leadley, R.J., Jr. Coagulation factor Xa inhibition: biological background and rationale (2001), Curr. Top. Med. Chem., 1, 151-159.
[Hayashi 2001] Hayashi, M.; Matsuo, A.; Nakamoto, H.; Aisaka, K. Antithrombotic effects of a synthetic inhibitor of activated factor X, JTV-803, in animals (2001), Eur. J. Pharmacol., 412, 61-66.
[Harrison 2002] Harrison, L.M.; Nerlinger, A.; Bungiro, R.D.; Cordova, J.L.; Kuzmic, P.; Cappello, M. Molecular characterization of Ancylostoma inhibitors of coagulation factor Xa. Hookworm anticoagulant activity in vitro predicts parasite bloodfeeding in vivo (2002), J. Biol. Chem., 277, 6223-6229.
[Chan 2002] Chan, C.W.; Chan, M.W.; Liu, M.; Fung, L.; Cole, E.H.; Leibowitz, J.L.; Marsden, P.A.; Clark, D.A.; Levy, G.A. Kinetic analysis of a unique direct prothrombinase, fgl2, and identification of a serine residue critical for the prothrombinase activity (2002), J. Immunol., 168, 5170-5177.
[Pinto 2001] Pinto, D.J.; Orwat, M.J.; Wang, S.; Fevig, J.M.; Quan, M.L.; Amparo, E.; Cacciola, J.; Rossi, K.A.; Alexander, R.S.; Smallwood, A.M.; Luettgen, J.M.; Liang, L.; Aungst, B.J.; Wright, M.R.; Knabb, R.M.; Wong, P.C.; Wexler, R.R.; Lam, P.Y. Discovery of 1-[3-(aminomethyl)phenyl]-N-3-fluoro-[2'-(methylsulfonyl)-[1,1'-biphenyl]-4 -yl]-3-(trifluoromethyl)-1H-pyrazole-5-carboxamide (DPC423), a highly potent, selective, and orally bioavailable inhibitor of blood coagulation factor Xa (2001), J. Med. Chem., 44, 566-578.
[Choi-Sledeski 2003] Choi-Sledeski, Y.M.; Kearney, R.; Poli, G.; Pauls, H.; Gardner, C.; Gong, Y.; Becker, M.; Davis, R.; Spada, A.; Liang, G.; Chu, V.; Brown, K.; Collussi, D.; Leadley, R.Jr.; Rebello, S.; Moxey, P.; Morgan, S.; Bentley, R.; Kasiewski, C.; Maignan, S.; Guilloteau, J.P.; Mikol, V. Discovery of an orally efficacious inhibitor of coagulation factor Xa which incorporates a neutral P1 ligand (2003), J. Med. Chem., 46, 681-684.
[Li 2000] Li, Y.; Spencer, F.A.; Ball, S.; Becker, R.C. Inhibition of platelet-dependent prothrombinase activity and thrombin generation by glycoprotein IIb/IIIa receptor-directed antagonists: potential contributing mechanism of benefit in acute coronary syndromes (2000), J. Thromb. Thrombolysis, 10, 69-76.
[Pejler 2000] Pejler, G.; Lunderius, C.; Tomasini-Johansson, B. Macrophages synthesize factor X and secrete factor X/Xa-containing prothrombinase activity into the surrounding medium (2000), Thromb. Haemost., 84, 429-435.
[Chu 2000] Chu, V.; Brown, K.; Colussi, D.; Choi, Y.M.; Green, D.; Pauls, H.W.; Spada, A.P.; Perrone, M.H.; Leadley, R.J.; Dunwiddie, C.T. In vitro characterization of a novel factor Xa inhibitor, RPR 130737 (2000), Thromb. Res., 99, 71-82.
[Whinna 2004] Whinna, H.C.; Lesesky, E.B.; Monroe, D.M.; High, K.A.; Larson, P.J.; Church, F.C. Role of the gamma-carboxyglutamic acid domain of activated factor X in the presence of calcium during inhibition by antithrombin-heparin (2004), J. Thromb. Haemost., 2, 1127-1134.
[Daubie 2006] Daubie, V.; Cauwenberghs, S.; Senden, N.H.; Pochet, R.; Lindhout, T.; Buurman, W.A.; Heemskerk, J.W. Factor Xa and thrombin evoke additive calcium and proinflammatory responses in endothelial cells subjected to coagulation (2006), Biochim. Biophys. Acta, 1763, 860-869.
[Fevig 2006] Fevig, J.M.; Cacciola, J.; Buriak, J.; Rossi, K.A.; Knabb, R.M.; Luettgen, J.M.; Wong, P.C.; Bai, S.A.; Wexler, R.R.; Lam, P.Y. Preparation of 1-(4-methoxyphenyl)-1H-pyrazolo[4,3-d]pyrimidin-7(6H)-ones as potent, selective and bioavailable inhibitors of coagulation factor Xa (2006), Bioorg. Med. Chem. Lett., 16, 3755-3760.
[Pinto 2006] Pinto, D.J.; Galemmo, R.A.; Quan, M.L.; Orwat, M.J.; Clark, C.; Li, R.; Wells, B.; Woerner, F.; Alexander, R.S.; Rossi, K.A.; Smallwood, A.; Wong, P.C.; Luettgen, J.M.; Rendina, A.R.; Knabb, R.M.; He, K.; Wexler, R.R.; Lam, P.Y. Discovery of potent, efficacious, and orally bioavailable inhibitors of blood coagulation factor Xa with neutral P1 moieties (2006), Bioorg. Med. Chem. Lett., 16, 5584-5589.
[Smallheer 2008] Smallheer, J.M.; Wang, S.; Laws, M.L.; Nakajima, S.; Hu, Z.; Han, W.; Jacobson, I.; Luettgen, J.M.; Rossi, K.A.; Rendina, A.R.; Knabb, R.M.; Wexler, R.R.; Lam, P.Y.; Quan, M.L. Sulfonamidolactam inhibitors of coagulation factor Xa (2008), Bioorg. Med. Chem. Lett., 18, 2428-2433.
[Norstrom 2006] Norstrom, E.A.; Tran, S.; Steen, M.; Dahlbaeck, B. Effects of factor Xa and protein S on the individual activated protein C-mediated cleavages of coagulation factor Va (2006), J. Biol. Chem., 281, 31486-31494.
[Izaguirre 2007] Izaguirre, G.; Swanson, R.; Raja, S.M.; Rezaie, A.R.; Olson, S.T. Mechanism by which exosites promote the inhibition of blood coagulation proteases by heparin-activated antithrombin (2007), J. Biol. Chem., 282, 33609-33622.
[Qiao 2008] Qiao, J.X.; Cheney, D.L.; Alexander, R.S.; Smallwood, A.M.; King, S.R.; He, K.; Rendina, A.R.; Luettgen, J.M.; Knabb, R.M.; Wexler, R.R.; Lam, P.Y. Achieving structural diversity using the perpendicular conformation of alpha-substituted phenylcyclopropanes to mimic the bioactive conformation of ortho-substituted biphenyl P4 moieties: discovery of novel, highly potent inhibitors of Factor Xa (2008), Bioorg. Med. Chem. Lett., 18, 4118-4123.
[Imaeda 2008a] Imaeda, Y.; Kawamoto, T.; Tobisu, M.; Konishi, N.; Hiroe, K.; Kawamura, M.; Tanaka, T.; Kubo, K. Discovery of piperazinylimidazo[1,2-a]pyridines as novel S4 binding elements for orally active factor Xa inhibitors (2008), Bioorg. Med. Chem., 16, 3125-3140.
[Izaguirre 2009] Izaguirre, G.; Rezaie, A.R.; Olson, S.T. Engineering functional antithrombin exosites in alpha1-proteinase inhibitor that specifically promote the inhibition of factor Xa and factor IXa (2009), J. Biol. Chem., 284, 1550-1558.
[Batista 2010] Batista, I.F.; Ramos, O.H.; Ventura, J.S.; Junqueira-de-Azevedo, I.L.; Ho, P.L.; Chudzinski-Tavassi, A.M. A new factor Xa inhibitor from Amblyomma cajennense with a unique domain composition (2010), Arch. Biochem. Biophys., 493, 151-156.
[Quan 2010] Quan, M.L.; Pinto, D.J.; Rossi, K.A.; Sheriff, S.; Alexander, R.S.; Amparo, E.; Kish, K.; Knabb, R.M.; Luettgen, J.M.; Morin, P.; Smallwood, A.; Woerner, F.J.; Wexler, R.R. Phenyltriazolinones as potent factor Xa inhibitors (2010), Bioorg. Med. Chem. Lett., 20, 1373-1377.
[de Candia 2009a] de Candia, M.; Lopopolo, G.; Altomare, C. Novel factor Xa inhibitors: a patent review (2009), Expert Opin. Ther. Pat., 19, 1535-1580.
[Gan 2009] Gan, W.; Deng, L.; Yang, C.; He, Q.; Hu, J.; Yin, H.; Jin, X.; Lu, C.; Wu, Y.; Peng, L. An anticoagulant peptide from the human hookworm, Ancylostoma duodenale that inhibits coagulation factors Xa and XIa (2009), FEBS Lett., 583, 1976-1980.
[Gettins 2009] Gettins, P.G.; Olson, S.T. Activation of antithrombin as a factor IXa and Xa inhibitor involves mitigation of repression rather than positive enhancement (2009), FEBS Lett., 583, 3397-3400.
[Young 2011] Young, R.J.; Adams, C.; Blows, M.; Brown, D.; Burns-Kurtis, C.L.; Chan, C.; Chaudry, L.; Convery, M.A.; Davies, D.E.; Exall, A.M.; Foster, G.; Harling, J.D.; Hortense, E.; Irvine, S.; Irving, W.R.; Jackson, S.; Kleanthous, S.; Pateman, A.J.; Patikis, A.N.; Roethka, T.J.; Senger, S.; Stelman, G.J.; Toomey, J.R. Structure and property based design of factor Xa inhibitors: pyrrolidin-2-ones with aminoindane and phenylpyrrolidine P4 motifs (2011), Bioorg. Med. Chem. Lett., 21, 1582-1587.
[Watson 2011] Watson, N.S.; Adams, C.; Belton, D.; Brown, D.; Burns-Kurtis, C.L.; Chaudry, L.; Chan, C.; Convery, M.A.; Davies, D.E.; Exall, A.M.; Harling, J.D.; Irvine, S.; Irving, W.R.; Kleanthous, S.; McLay, I.M.; Pateman, A.J.; Patikis, A.N.; Roethke, T.J.; Senger, S.; Stelman, G.J.; Toomey, J.R.; West, R.I.; Whittaker, C. The discovery of potent and long-acting oral factor Xa inhibitors with tetrahydroisoquinoline and benzazepine P4 motifs (2011), Bioorg. Med. Chem. Lett., 21, 1588-1592.
[Yoshikawa 2011] Yoshikawa, K.; Yoshino, T.; Yokomizo, Y.; Uoto, K.; Naito, H.; Kawakami, K.; Mochizuki, A.; Nagata, T.; Suzuki, M.; Kanno, H.; Takemura, M.; Ohta, T. Design, synthesis and SAR of novel ethylenediamine and phenylenediamine derivatives as factor Xa inhibitors (2011), Bioorg. Med. Chem. Lett., 21, 2133-2140.
[Pinto 2010] Pinto, D.; Smallheer, J.; Cheney, D.; Knabb, R.; Wexler, R. Factor Xa inhibitors: Next-generation antithrombotic agents (2010), J. Med. Chem., 53, 6243-6274.
[Al-Horani 2011] Al-Horani, R.A.; Liang, A.; Desai, U.R. Designing nonsaccharide, allosteric activators of antithrombin for accelerated inhibition of factor Xa (2011), J. Med. Chem., 54, 6125-6138.
[Ishihara 2015] Ishihara, T.; Koga, Y.; Iwatsuki, Y.; Hirayama, F. Identification of potent orally active factor Xa inhibitors based on conjugation strategy and application of predictable fragment recommender system (2015), Bioorg. Med. Chem., 23, 277-289.
[Yang 2015] Yang, J.; Su, G.; Ren, Y.; Chen, Y. Synthesis of 3,4-diaminobenzoyl derivatives as factor Xa inhibitors (2015), Eur. J. Med. Chem., 101, 41-51 .
[Ilin 2019] Ilin, I.; Lipets, E.; Sulimov, A.; Kutov, D.; Shikhaliev, K.; Potapov, A.; Krysin, M.; Zubkov, F.; Sapronova, L.; Ataullakhanov, F.; Sulimov, V. New factor Xa inhibitors based on 1,2,3,4-tetrahydroquinoline developed by molecular modelling (2019), J. Mol. Graph. Model., 89, 215-224 .
[Verhoef 2017] Verhoef, D.; Visscher, K.M.; Vosmeer, C.R.; Cheung, K.L.; Reitsma, P.H.; Geerke, D.P.; Bos, M.H.A. Engineered factor Xa variants retain procoagulant activity independent of direct factor Xa inhibitors (2017), Nat. Commun., 8, 528 .